Reaction: H2O + Plasminogen <-> Plasmin (SABIO-RK)

Homo sapiens: u-plasminogen activator (EC 3.4.21.73), PLAU (P00749). Source: Characterization of cell-associated plasminogen activation catalyzed by urokinase-type plasminogen activator, but independent of urokinase receptor (uPAR, CD87) (PMID 10339491).
  - Plasminogen + H2O => Plasmin
  - H2O + Plasminogen => Plasmin
  values for wildtype, pH 7.4, 37.0 °C: kcat/Km(Plasminogen) 3.1e+05 M^-1 s^-1, kcat/Km(Plasminogen) 9.4e+06 M^-1 s^-1
Homo sapiens: u-plasminogen activator (EC 3.4.21.73), PLAU (P00749). Source: Integrin alphaMbeta2 orchestrates and accelerates plasminogen activation and fibrinolysis by neutrophils (PMID 14769799).
  - Plasminogen + H2O => Plasmin; activated by Integrin alphaMbeta2; rate law Michaelis-Menten; recombinant; pH 7.4, 37 °C; kcat/Km(Plasminogen) 4.07e+06 M^-1 s^-1, concentration(Integrin alphaMbeta2) 5e-08 M, Km(Plasminogen) 1e-07 M, concentration(Plasminogen) 0 to 1e-05 M, Vmax 9.22e-09 M s^-1, kcat 0.405 s^-1
  - Plasminogen + H2O => Plasmin; rate law Michaelis-Menten; recombinant; pH 7.4, 37 °C; concentration(Plasminogen) 0 to 1e-05 M, Vmax 2.8e-09 M s^-1, kcat 0.135 s^-1, Km(Plasminogen) 2e-06 M, kcat/Km(Plasminogen) 6.7e+04 M^-1 s^-1
Trimeresurus stejnegeri: Serine endopeptidases (EC 3.4.21), Q91516. Source: The stratagem utilized by the plasminogen activator from the snake Trimeresurus stejnegeri to escape serpins (PMID 12081498).
  - Plasminogen + H2O => Plasmin; tissue venom; rate law Michaelis-Menten; recombinant; pH 8, 25 °C; Km(Plasminogen) 5.5e-05 M, kcat/Km(Plasminogen) 2.7e+05 M^-1 s^-1, concentration(Plasminogen) 1e-05 to 0.0006 M, kcat 0.015 s^-1, concentration(unknown compound) 4e-10 to 8e-08 M
  - H2O + Plasminogen => Plasmin; tissue venom
  - Plasminogen + H2O => Plasmin; tissue venom